SEH1L: innate immunity interactions
Curated in InnateDB. Organism: Homo sapiens.

SEH1L interacts with ELAVL1 (physical association; SEH1L rna). anti bait coimmunoprecipitation, epithelial cell, cervical cancer cell line, PMID 19322201